VPS3 (SGD:S000002903)
Organism: Saccharomyces cerevisiae S288C
Type: Gene Ontology causal activity model

Annotated activities:
- VPS3 acts in protein targeting to vacuole [PMID 2202738]
- VPS3 acts in vacuolar acidification [PMID 2202738]
- VPS3 acts in plasma membrane organization [PMID 39002672]
- VPS3 acts in vacuole inheritance [PMID 1493335]
- VPS3 has no recorded molecular function [GO_REF:0000015]
Other statements:
- VPS3 (located in endosome) [PMID 23417307]
- VPS3 (part of CORVET complex) [PMID 17488625]